Organism: Escherichia coli str. K-12 substr. MG1655
Source: Abasy Atlas

Activated targets (1):
- HipAB: strong evidence

Regulon: hipA regulon
Regulator gene: b1507, serine/threonine-protein kinase toxin HipA
